Organism: Gallus gallus
Source: Phospho.ELM

Substrates and sites (4):
- DES (desmin): S6 SQSYSSSQRVSSYRRT; S22 SYRRTFGGGTSPVFPRASFGS; T64 TLSTFRTTRVTPLRTYGSAYQ; PMID 8439342
- P23913: S71 KQRKSQSSSSSPSRRSRSRSR; PMID 9045635
- CALD1 (caldesmon 1): S597 SEEKKPFKCFSPKGSSLKIEE; S682 SMWEKGNVFSSPGGTGTPNKE; T688 NVFSSPGGTGTPNKETAGLKV; T711 SSRINEWLTKTPEGNKSPAPK; S717 WLTKTPEGNKSPAPKPSDLRP; PMID 1939059
- SRC (SRC proto-oncogene, non-receptor tyrosine kinase): T34 THHGGFPASQTPNKTAAPDTH; T46 NKTAAPDTHRTPSRSFGTVAT; S72 GGFNTSDTVTSPQRAGALAGG; PMID 1956339

Kinase or kinase group: CDK group
